Pathway figure: The relationship between karrikins (KARs) and strigolactone (SL)
Paper: Karrikins: Regulators Involved in Phytohormone Signaling Networks during Seed Germination and Seedling Development. Yongjie Meng, et al. Front Plant Sci. 2016;7:2021. PMC5258710, F1

Caption: The relationship between karrikins (KARs) and strigolactone (SL). Proposed signal transduction of KARs and SL mediated by KAI2 and D14, and MAX2. The conformations of KAI2 and D14 will change once bound with KARs and SL, respectively. The conformational change allows KAI2 to interact with MAX2 to form a SCF E3 ubiquitin ligase complex which can degrade the repressor SMAX1/SMAX1-LIKE. Following, the activated transcription factor can regulate the expression of KARs response genes. SL binds to the receptor D14 and then MAX2 to form a SCF E3 ubiquitin ligase complex as well. Then the repressor D53 is degraded, helping the SL signal to transduct successfully to SL response genes. High similarities exist between the KARs and SL signaling pathways: KARs and SL are analogs; KAI2 and D14 are homologs; MAX2 is a communal F-box protein; SMAX1 and D53 are homologs (; ; ; ; ; ). The gray block schemes shows the common signaling pathway model of KARs and SL which contains signals, receptors, E3 ubiquitin ligase, repressors, transcription factors and response genes.
